Drug: Retosiban (USAN)
KEGG drug D08986

## Properties
  Formula: C27H34N4O5
  Exact mass: 494.2529
  Mol weight: 494.58

## Efficacy
  Tocolytic, Oxytocin receptor antagonist

## Targets
  OXTR

## Pathways of the targets
  Calcium signaling pathway (hsa04020)
  Neuroactive ligand-receptor interaction (hsa04080)

## Classification
  Target-based classification of drugs > G Protein-coupled receptors > Rhodopsin family > Oxytocin > OXTR

## Comment
  for delaying preterm birth

## Cross-references
  CAS: 820957-38-8
  PubChem: 96025669
  PDB-CCD: NU2[PDBj]
  LigandBox: D08986
